Caption: Possible mechanism of 15N incorporation into STX biosynthetic pathway.
Paper: Metabolomic study of saxitoxin analogues and biosynthetic intermediates in dinoflagellates using 15N-labelled sodium nitrate as a nitrogen source. Yuko Cho, et al. Sci Rep. 2019;9:3460. PMC6401167, F6
Pathway figure: Possible mechanism of 15N incorporation into STX biosynthetic pathway
